Organism: Mus musculus
Source: PhosphoSitePlus regulatory sites

Modified sites with a known effect (1):
- S118 phosphorylation: HYISRFGsKRGLQCI | domain p450 | function: enzymatic activity, inhibited | PMID 18822378

Protein: Cyp19a1 (cytochrome P450, family 19, subfamily a, polypeptide 1)
Protein type: EC 1.14.14.14; Lipid Metabolism - androgen and estrogen; Oxidoreductase
UniProt: P28649
